REG1A (regenerating islet-derived 1 alpha)
Signalling relations curated in SPIKE. Organism: Homo sapiens.

Interacts with: REG3A (IP) [PMID 16189514]